Tetrahydrofolate interconversion in Parasynechococcus marenigrum (strain WH8102)

Class: One-carbon metabolism

Member: Bifunctional protein FolD, gene folD (SYNW0740), UniProt Q7TTW4, EC 1.5.1.5, 3.5.4.9
  (6R)-5,10-methylene-5,6,7,8-tetrahydrofolate + NADP(+) = (6R)-5,10-methenyltetrahydrofolate + NADPH [RHEA:22812]
  (6R)-5,10-methenyltetrahydrofolate + H2O = (6R)-10-formyltetrahydrofolate + H(+) [RHEA:23700]
  Function: Catalyzes the oxidation of 5,10-methylenetetrahydrofolate to 5,10-methenyltetrahydrofolate and then the hydrolysis of 5,10-methenyltetrahydrofolate to 10-formyltetrahydrofolate.
  Evidence for the pathway: by sequence model
Member: Serine hydroxymethyltransferase, gene glyA (SYNW0259), UniProt Q7U9J7, EC 2.1.2.1
  (6R)-5,10-methylene-5,6,7,8-tetrahydrofolate + glycine + H2O = (6S)-5,6,7,8-tetrahydrofolate + L-serine [RHEA:15481]
  Cofactors: pyridoxal 5'-phosphate
  Location: Cytoplasm
  Function: Catalyzes the reversible interconversion of serine and glycine with tetrahydrofolate (THF) serving as the one-carbon carrier. This reaction serves as the major source of one-carbon groups required for the biosynthesis of purines, thymidylate, methionine, and other important biomolecules. Also exhibits THF-independent aldolase activity toward beta-hydroxyamino acids, producing glycine and aldehydes, via a retro-aldol mechanism.
  Evidence for the pathway: by sequence model
